MNXR140614: reaction in the MetaNetX namespace

Reaction: 2 H(+) + nitroxyl + 2 a reduced c-type cytochrome = 2 an oxidized c-type cytochrome + hydroxylamine
Mass and charge balanced.

The same reaction in each source database:
- MetaCyc RXN-16318: hydroxylamine + 2 an oxidized c-type cytochrome = nitroxyl + 2 a reduced c-type cytochrome + 2 H+
